A pathway in Homo sapiens.

How the pathway is wired (the order is not curated; it follows the arrows of the diagram):
1. SARS-CoV-2 is converted to TNF (PMID 31986264)
2. SARS-CoV-2 is converted to IFNA1 (PMID 32464097)
3. SARS-CoV-2 is converted to ACE2 (PMID 32336612)
4. TNF is converted to TNFRSF1A (PMID 26858641)
5. TNFRSF1A is converted to NOX1
6. NOX1 leads to Reactive oxygen species (PMID 23970124)
7. Reactive oxygen species leads to NFKB1 (PMID 10425270)
8. Reactive oxygen species inhibits Nitric oxide (PMID 28579545)
9. NFKB1 -> ICAM1 [nucleus] (transcription/translation) (PMID 10425270)
10. ICAM1 [nucleus] is converted to ICAM1 (PMID 10425270)
11. ICAM1 leads to Increased permeability (PMID 32182390)
12. Nitric oxide leads to Disturbed vascular tone (PMID 28579545)
13. IFNA1 leads to IFNAR1
14. IFNAR1 -> ACE2 (truncated) [nucleus] (transcription/translation) (PMID 33077915)
15. ACE2 (truncated) [nucleus] is converted to ACE2 (truncated) (PMID 33077915)
16. ACE2 (truncated) leads to Angiotensin II
17. Angiotensin II leads to Reactive oxygen species (PMID 33162896)
18. ACE2 inhibits ACE2 (PMID 32336612)
19. ACE2 leads to Angiotensin II

Members (8): IFNAR1, TNFRSF1A, ICAM1, NOX1, TNF, ACE2, NFKB1, IFNA1

Compounds: Nitric oxide (CHEBI:16480), Angiotensin II (HMDB01035), Reactive oxygen species (CHEBI:26523)

This is the pathway: ROS in COVID-19 endothelial dysfunction
Homo sapiens pathway, WikiPathways WP5258
Classified as: disease pathway; endothelial cell; infectious disease pathway; COVID-19

Proposed mechanism for COVID-19 induced endothelial dysfunction via ROS, as described by Ma *et al.* (2022).
TNF-α stimulation of NADPH oxidase leads to accumulation of reactive oxygen species (ROS). Increased levels of IFN reduces the expression of functional ACE2, which leads to increased ROS via imbalanced RAS signaling. Excessive ROS disturbs vascular tone and increases endothelial permeability.

Description modified from Ma *et al.*.

Linked pathways: RAS signaling; IFN signaling
Diagram labels: Nucleus; Endothelial cell
Literature for components:
- [RAS signaling]: PMID 21189404
References:
- Incalza MA et al. (2018) Oxidative stress and reactive oxygen species in endothelial dysfunction associated with cardiovascular and metabolic diseases. Vascul Pharmacol. PMID 28579545
- Ding J et al. (2020) Angiotensin II Decreases Endothelial Nitric Oxide Synthase PhosphorylationviaAT1R Nox/ROS/PP2A Pathway. Front Physiol. PMID 33162896
- Verdecchia P et al. (2020) The pivotal link between ACE2 deficiency and SARS-CoV-2 infection. Eur J Intern Med. PMID 32336612
- (2013) NADPH oxidases, reactive oxygen species, and the kidney: friend and foe J Am Soc Nephrol.. PMID 23970124
- (2020) ICAM-1: A master regulator of cellular responses in inflammation, injury resolution, and tumorigenesis J Leukoc Biol.. PMID 32182390
- Roebuck KA (1999) Oxidant stress regulation of IL-8 and ICAM-1gene expression: differential activation and binding of the transcription factors AP-1 and NF-kappaB (Review). Int J Mol Med. PMID 10425270
- Huang C et al. (2020) Clinical features of patients infected with 2019 novel coronavirus in Wuhan, China. Lancet. PMID 31986264
- Zhong J et al. (2011) Prevention of angiotensin II-mediated renal oxidative stress, inflammation, and fibrosis by angiotensin-converting enzyme 2. Hypertension. PMID 21189404
- Park A et al. (2020) Type I and Type III Interferons - Induction, Signaling, Evasion, and Application to Combat COVID-19. Cell Host Microbe. PMID 32464097
- Ma Z et al. (2022) Endothelial contribution to COVID-19: an update on mechanisms and therapeutic implications. J Mol Cell Cardiol. PMID 34838588
- Lin CC et al. (2015) NADPH Oxidase/ROS-Dependent VCAM-1 Induction on TNF-α-Challenged Human Cardiac Fibroblasts Enhances Monocyte Adhesion. Front Pharmacol. PMID 26858641
- Ng KW et al. (2020) Tissue-specific and interferon-inducible expression of nonfunctional ACE2 through endogenous retroelement co-option. Nat Genet. PMID 33077915